A KEGG ortholog group

Reactions catalysed:
AMP + H2O <=> Adenosine + Orthophosphate (R00183)
CMP + H2O <=> Cytidine + Orthophosphate (R00511)
UMP + H2O <=> Uridine + Orthophosphate (R00963)
IMP + H2O <=> Inosine + Orthophosphate (R01126)
GMP + H2O <=> Guanosine + Orthophosphate (R01227)
3'-AMP + H2O <=> Adenosine + Orthophosphate (R01562)
dTMP + H2O <=> Thymidine + Orthophosphate (R01569)
dCMP + H2O <=> Deoxycytidine + Orthophosphate (R01664)
3'-UMP + H2O <=> Uridine + Orthophosphate (R01877)
dGMP + H2O <=> Deoxyguanosine + Orthophosphate (R01968)
dAMP + H2O <=> Deoxyadenosine + Orthophosphate (R02088)
dUMP + H2O <=> Deoxyuridine + Orthophosphate (R02102)
Guanosine 3'-phosphate + H2O <=> Guanosine + Orthophosphate (R02148)
Nicotinamide D-ribonucleotide + H2O <=> Nicotinamide-beta-riboside + Orthophosphate (R02323)
3'-CMP + H2O <=> Cytidine + Orthophosphate (R02370)
Xanthosine 5'-phosphate + H2O <=> Xanthosine + Orthophosphate (R02719)
Nicotinate D-ribonucleotide + H2O <=> Nicotinate D-ribonucleoside + Orthophosphate (R03346)
2'-Deoxyinosine 5'-phosphate + H2O <=> Deoxyinosine + Orthophosphate (R12958)

Pathways:
Purine metabolism (map00230)
Pyrimidine metabolism (map00240)
Nicotinate and nicotinamide metabolism (map00760)
Metabolic pathways (map01100)
Biosynthesis of secondary metabolites (map01110)
Nucleotide metabolism (map01232)

Modules:
Adenine ribonucleotide degradation, AMP => Urate (M00958)
Guanine ribonucleotide degradation, GMP => Urate (M00959)

Functional classification:
Enzymes > 3. Hydrolases > 3.1  Acting on ester bonds > 3.1.3  Phosphoric-monoester hydrolases > 3.1.3.5  5'-nucleotidase
Enzymes > 3. Hydrolases > 3.1  Acting on ester bonds > 3.1.3  Phosphoric-monoester hydrolases > 3.1.3.6  3'-nucleotidase

Name of this ortholog: 5'/3'-nucleotidase
KEGG ortholog K03787
Symbol: surE
EC: 3.1.3.5, 3.1.3.6

Genes in model organisms:
Arabidopsis thaliana (thale cress): AT1G72880, AT4G14930
Escherichia coli K-12 MG1655: umpG
Oryza sativa japonica (Japanese rice): 4327823, 4342678
Pseudomonas aeruginosa PAO1: surE
Synechocystis sp. PCC 6803: sll1108, sll1459

Cross-references:
COG: COG0496
GO: 0008253 0008254

References:
Proudfoot M et al. General enzymatic screens identify three new nucleotidases in Escherichia coli. Biochemical characterization of SurE, YfbR, and YjjG. J Biol Chem 279:54687-94 (2004) PMID:15489502 [E.coli]
Mura C et al. Structure and function of an archaeal homolog of survival protein E (SurEalpha): an acid phosphatase with purine nucleotide specificity. J Mol Biol 326:1559-75 (2003) doi:10.1016/S0022-2836(03)00056-1
